Curated chemical-gene interactions, Comparative Toxicogenomics Database
Organism: Rattus norvegicus

The compound results in decreased expression of protein:
- Hmox1, Xdh (PMID 22622455)

The compound results in increased expression of protein:
- Sod2 (PMID 22622455)

Interactions in context:
- the compound inhibits the reaction [Methotrexate results in decreased expression of ABCB1A protein] (PMID 32666843)
- the compound inhibits the reaction [Doxorubicin results in increased expression of BAX protein] (PMID 31376360)
- the compound inhibits the reaction [Doxorubicin results in decreased expression of BCL2 protein] (PMID 31376360)
- the compound inhibits the reaction [Doxorubicin results in decreased expression of CAT protein] (PMID 31376360)
- the compound inhibits the reaction [Doxorubicin results in increased expression of CST protein] (PMID 31376360)
- [the compound co-treated with Amlodipine] inhibits the reaction [Isoproterenol results in decreased activity of CTSD protein] (PMID 14499179)
- [the compound co-treated with Amlodipine] inhibits the reaction [Isoproterenol results in increased activity of CTSD protein] (PMID 11829124, 14499179)
- the compound inhibits the reaction [Arsenic Trioxide results in decreased expression of ESRRA mRNA] (PMID 38741475)
- [the compound co-treated with Amlodipine] inhibits the reaction [Isoproterenol results in decreased activity of GAL protein] (PMID 14499179)
- [the compound co-treated with Amlodipine] inhibits the reaction [Isoproterenol results in increased activity of GAL protein] (PMID 11829124, 14499179)
- [the compound co-treated with Amlodipine] inhibits the reaction [Isoproterenol results in increased activity of GUSB protein] (PMID 11829124, 14499179)
- the compound inhibits the reaction [Doxorubicin results in increased expression of HAVCR1 protein] (PMID 31376360)
- the compound inhibits the reaction [Arsenic Trioxide results in decreased expression of HMOX1 protein] (PMID 38741475)
- the compound inhibits the reaction [Arsenic Trioxide results in decreased expression of IL10 protein] (PMID 38741475)
- the compound inhibits the reaction [Arsenic Trioxide results in increased expression of IL1B protein] (PMID 38741475)
- the compound inhibits the reaction [Doxorubicin results in increased expression of IL1B protein] (PMID 31376360)
- the compound inhibits the reaction [Methotrexate results in increased expression of IL1B protein] (PMID 32666843)
- the compound inhibits the reaction [Arsenic Trioxide results in increased expression of IL6 protein] (PMID 38741475)
- the compound affects the reaction [Arsenic Trioxide affects the expression of and affects the phosphorylation of JAK1 protein] (PMID 38741475)
- the compound inhibits the reaction [Arsenic Trioxide results in increased expression of MIR132 mRNA] (PMID 38741475)
- the compound inhibits the reaction [Doxorubicin results in increased expression of MPO protein] (PMID 31376360)
- the compound affects the reaction [Arsenic Trioxide affects the expression of and affects the phosphorylation of NFE2L2 protein] (PMID 38741475)
- the compound inhibits the reaction [Doxorubicin results in decreased expression of NFE2L2 protein] (PMID 31376360)
- the compound inhibits the reaction [Doxorubicin results in increased expression of NFKB1 protein] (PMID 31376360)
- the compound inhibits the reaction [Arsenic Trioxide results in decreased expression of NOS3 protein] (PMID 38741475)
- the compound inhibits the reaction [Methotrexate results in decreased expression of NOS3 protein] (PMID 32666843)
- the compound inhibits the reaction [Arsenic Trioxide results in increased expression of NOX1 protein] (PMID 38741475)
- the compound inhibits the reaction [Arsenic Trioxide results in increased expression of PPARG protein] (PMID 38741475)
- the compound inhibits the reaction [Arsenic Trioxide results in increased expression of PPARGC1A mRNA] (PMID 38741475)
- the compound affects the reaction [Arsenic Trioxide affects the expression of and affects the phosphorylation of PRKAA1 protein] (PMID 38741475)
- the compound inhibits the reaction [Arsenic Trioxide results in increased expression of PTGS2 protein] (PMID 38741475)
- the compound inhibits the reaction [Arsenic Trioxide results in decreased expression of SIRT1 protein] (PMID 38741475)
- the compound inhibits the reaction [Arsenic Trioxide results in decreased expression of SIRT3 mRNA] (PMID 38741475)
- the compound affects the reaction [Arsenic Trioxide affects the expression of and affects the phosphorylation of STAT3 protein] (PMID 38741475)
- the compound inhibits the reaction [Arsenic Trioxide results in decreased expression of TFAM mRNA] (PMID 38741475)
- the compound inhibits the reaction [Doxorubicin results in increased expression of TLR4 protein] (PMID 31376360)
- the compound inhibits the reaction [Arsenic Trioxide results in increased expression of TNF protein] (PMID 38741475)
- the compound inhibits the reaction [Doxorubicin results in increased expression of TNF protein] (PMID 31376360)
- the compound inhibits the reaction [Methotrexate results in increased expression of TNF protein] (PMID 32666843)
- the compound inhibits the reaction [Arsenic Trioxide results in increased expression of TP53 protein] (PMID 38741475)
- the compound inhibits the reaction [Methotrexate results in increased expression of TP53 protein] (PMID 32666843)
- the compound inhibits the reaction [Arsenic Trioxide results in increased expression of VEGFA protein] (PMID 38741475)

Effects on cell and tissue processes:
- the compound inhibits the reaction [Methotrexate results in increased apoptotic chromosome condensation], in Testis (PMID 32666843)
- the compound inhibits the reaction [Doxorubicin results in decreased creatinine metabolic process], in Serum (PMID 31376360)
- the compound inhibits the reaction [[Doxorubicin results in decreased creatinine metabolic process] which results in increased abundance of Creatinine], in Serum (PMID 31376360)
- the compound inhibits the reaction [[Arsenic Trioxide results in increased detection of oxidative stress] which results in decreased abundance of Glutathione], in Lung (PMID 38741475)
- the compound inhibits the reaction [[Arsenic Trioxide results in increased detection of oxidative stress] which results in decreased expression of HMOX1 protein], in Lung (PMID 38741475)
- the compound inhibits the reaction [[Arsenic Trioxide results in increased detection of oxidative stress] which results in decreased expression of NOS3 protein], in Lung (PMID 38741475)
- the compound inhibits the reaction [[Arsenic Trioxide results in increased detection of oxidative stress] which results in decreased superoxide dismutase activity], in Lung (PMID 38741475)
- the compound inhibits the reaction [[Arsenic Trioxide results in increased detection of oxidative stress] which results in increased abundance of Malondialdehyde], in Lung (PMID 38741475)
- the compound inhibits the reaction [[Arsenic Trioxide results in increased detection of oxidative stress] which results in increased abundance of Nitrites], in Lung (PMID 38741475)
- the compound inhibits the reaction [[Methotrexate results in increased detection of oxidative stress] which results in decreased abundance of Glutathione], in Testis (PMID 32666843)
- the compound inhibits the reaction [[Methotrexate results in increased detection of oxidative stress] which results in increased abundance of Malondialdehyde], in Testis (PMID 32666843)
- the compound inhibits the reaction [Doxorubicin results in increased glutathione metabolic process], in Kidney (PMID 31376360)
- the compound inhibits the reaction [[Doxorubicin results in increased glutathione metabolic process] which results in decreased abundance of Glutathione], in Kidney (PMID 31376360)
- the compound inhibits the reaction [Doxorubicin results in increased lipid oxidation], in Kidney (PMID 31376360)
- the compound inhibits the reaction [[Doxorubicin results in increased lipid oxidation] which results in increased abundance of Malondialdehyde], in Kidney (PMID 31376360)
- the compound inhibits the reaction [Doxorubicin results in decreased multicellular organismal homeostasis], in Serum (PMID 31376360)
- the compound inhibits the reaction [[Doxorubicin results in decreased multicellular organismal homeostasis] which results in decreased expression of ALB protein], in Serum (PMID 31376360)
- the compound inhibits the reaction [[Doxorubicin results in decreased multicellular organismal homeostasis] which results in increased protein metabolic process], in Serum (PMID 31376360)
- the compound inhibits the reaction [Doxorubicin results in increased negative regulation of superoxide dismutase activity], in Kidney (PMID 31376360)
- the compound inhibits the reaction [Doxorubicin results in increased positive regulation of apoptotic process], in Kidney (PMID 31376360)
- the compound inhibits the reaction [Doxorubicin results in increased positive regulation of cellular extravasation], in Kidney, Leukocytes (PMID 31376360)
- the compound inhibits the reaction [Doxorubicin results in increased positive regulation of fibroblast proliferation], in Kidney, Fibroblasts (PMID 31376360)
- the compound inhibits the reaction [Doxorubicin results in increased positive regulation of p38MAPK cascade], in Kidney (PMID 31376360)
- the compound inhibits the reaction [Methotrexate results in decreased spermatogenesis], in Testis (PMID 32666843)
- the compound inhibits the reaction [Arsenic Trioxide results in decreased superoxide dismutase activity], in Lung (PMID 38741475)
- the compound inhibits the reaction [[Methotrexate affects testosterone biosynthetic process] which results in decreased abundance of Testosterone], in Serum (PMID 32666843)
- the compound inhibits the reaction [Doxorubicin results in decreased urate metabolic process], in Serum (PMID 31376360)
- the compound inhibits the reaction [[Doxorubicin results in decreased urate metabolic process] which results in increased abundance of Urea], in Serum (PMID 31376360)

Compound: Nicorandil (MeSH D020108)
